MNXR169165: reaction in the MetaNetX namespace

Reaction: a neolactoside IV(2)-alpha-Fuc-nLc4Cer(d18:1(4E)) (MNXM1104482) + N-acetyl-alpha-D-galactosamine (MNXM1105934) = a neolactoside IV(3)-alpha-GalNAc,IV(2)-alpha-Fuc-nLc4Cer(d18:1(4E)) (MNXM163464) + H2O (WATER)
Not balanced or not checked.
Compounds:
- a neolactoside IV(2)-alpha-Fuc-nLc4Cer(d18:1(4E)) (MNXM1104482; chebi:28691), C51H89N2O27*, charge 0, SMILES [*]C(=O)N[C@@H](CO[C@@H]1O[C@H](CO)[C@@H](O[C@@H]2O[C@H](CO)[C@H](O)[C@H](O[C@@H]3O[C@H](CO)[C@@H](O[C@@H]4O[C@H](CO)[C@H](O)[C@H](O)[C@H]4O[C@@H]4O[C@@H](C)[C@@H](O)[C@@H](O)[C@@H]4O)[C@H](O)[C@H]3NC(C)=O)[C@H]2O)[C@H](O)[C@H]1O)[C@H](O)/C=C/CCCCCCCCCCCCC
- N-acetyl-alpha-D-galactosamine (MNXM1105934; chebi:40356), C8H15NO6, charge 0, SMILES CC(=O)N[C@@H]1[C@@H](O)[C@@H](O)[C@@H](CO)O[C@@H]1O
- a neolactoside IV(3)-alpha-GalNAc,IV(2)-alpha-Fuc-nLc4Cer(d18:1(4E)) (MNXM163464; chebi:28471), C59H102N3O32*, charge 0, SMILES [*]C(=O)N[C@@H](CO[C@@H]1O[C@H](CO)[C@@H](O[C@@H]2O[C@H](CO)[C@H](O)[C@H](O[C@@H]3O[C@H](CO)[C@@H](O[C@@H]4O[C@H](CO)[C@H](O)[C@H](O[C@H]5O[C@H](CO)[C@H](O)[C@H](O)[C@H]5NC(C)=O)[C@H]4O[C@@H]4O[C@@H](C)[C@@H](O)[C@@H](O)[C@@H]4O)[C@H](O)[C@H]3NC(C)=O)[C@H]2O)[C@H](O)[C@H]1O)[C@H](O)/C=C/CCCCCCCCCCCCC
- H2O (WATER; mnx:WATER), H2O, charge 0, SMILES [H]O[H]

The same reaction in each source database:
- Rhea 48212: a neolactoside IV(3)-alpha-GalNAc,IV(2)-alpha-Fuc-nLc4Cer(d18:1(4E)) + H2O = a neolactoside IV(2)-alpha-Fuc-nLc4Cer(d18:1(4E)) + N-acetyl-alpha-D-galactosamine
